nadB to nadA operon
Bacillus subtilis 168, SubtiWiki

Genes in order:
1. nadB (BSU_27870): L-aspartate oxidase
2. nadC (BSU_27860): nicotinate-nucleotide diphosphorylase (carboxylating)
3. nadA (BSU_27850): quinolinate synthetase

Repressed by: nadR
Sigma factor: sigA
